Models of RB/E2F and RNA processing control
The RB/E2F pathway and regulation of RNA processing. Joseph Ahlander, et al. Biochem Biophys Res Commun. ;384(3):280-283. PMC3926418, F2

Models of RB/E2F and RNA processing control. (A) RB is bound to gene promoters through E2F. RB may inhibit splicing factors at promoters to suppress splicing of nacent RNA transcripts. Alternatively, RB may directly recruit splicing repressors. As the cell cycle proceeds toward S phase RB is phosphorylated and released from the promoter, which relieves splicing suppression and allows E2F to stimulate transcription. (B) RB interacts with several RNA processing factors that may serve to regulate diverse cellular processes. The role of RB in RNA processing control is a relatively unexplored area of research that may yield many insights into RB function.
